Organism: Haloarcula marismortui (strain ATCC 43049 / DSM 3752 / JCM 8966 / VKM B-1809) (Halobacterium marismortui)

Sub-pathway: succinate from succinyl-CoA (ligase route)
Step 1 of 1: Succinate--CoA ligase [ADP-forming] subunit beta, gene sucC (rrnAC0472), UniProt Q5V4Q4, EC 6.2.1.5
  succinyl-CoA + ADP + phosphate => succinate + ATP + CoA [RHEA:17661]
  succinyl-CoA + GDP + phosphate => GTP + succinate + CoA [RHEA:22120]
  Cofactors: Mg(2+)
  Evidence for the pathway: by sequence model

Pathway: tricarboxylic acid cycle (carbohydrate metabolism) in Haloarcula marismortui (strain ATCC 43049 / DSM 3752 / JCM 8966 / VKM B-1809) (Halobacterium marismortui).
